# Eif2ak3 (eukaryotic translation initiation factor 2 alpha kinase 3)

Organism: Mus musculus
Source: PhosphoSitePlus kinase-substrate dataset
Notation: residue and position, then seven residues on each side, with modifiable residues in lower case

Substrates (2):
- Eif2ak3 (eukaryotic translation initiation factor 2 alpha kinase 3): T980 MPAYATHtGQVGTKL in Pkinase (in vivo); Y561 QCQTESKyDSVSADV (in vivo and in vitro, human kinase); Y615 NKVDDCNyAIKRIRL in Pkinase (in vivo and in vitro, human kinase)
- Eif2s1 (eukaryotic translation initiation factor 2, subunit 1 alpha): S52 MILLSELsRrrIRSI in S1 (in vivo); S52 MILLSELsRrrIRSI in S1 (in vivo and in vitro, human kinase)
